Network: HCV core to RXRA/LXRA-mediated transcription
KEGG network element N00530, Homo sapiens
Type: Pathogen

## Definition
(Core+PSME3) -> (RXRA+NR1H3) => (CCND1,CDK4,MYC)

## Steps
1. (Core+PSME3) activates (RXRA+NR1H3).
2. (RXRA+NR1H3) induces expression of (CCND1,CDK4,MYC).

## Perturbants
- K22271 (Core)  Core; HCV core protein

## Genes
- PSME3; proteasome activator subunit 3 (GeneID 10197)
- RXRA; retinoid X receptor alpha (GeneID 6256)
- NR1H3; nuclear receptor subfamily 1 group H member 3 (GeneID 10062)
- CCND1; cyclin D1 (GeneID 595)
- CDK4; cyclin dependent kinase 4 (GeneID 1019)
- MYC; MYC proto-oncogene, bHLH transcription factor (GeneID 4609)

## Network maps
- Hepatocellular carcinoma (nt06263)
- Hepatitis C virus (HCV) (nt06163)

## Pathways
- Hepatitis C (hsa05160)

## Diseases
- Hepatocellular carcinoma (H00048)

## References
- Tan A et al. Viral hepatocarcinogenesis: from infection to cancer. Liver Int 28:175-88 (2008) doi:10.1111/j.1478-3231.2007.01652.x
- Hassan M et al. Hepatitis C virus-host interactions: Etiopathogenesis and therapeutic strategies. World J Exp Med 2:7-25 (2012) doi:10.5493/wjem.v2.i2.7
